GTP-dependent dephospho-CoA kinase
EC 2.7.1.237
Class: Transferases > Transferring phosphorus-containing groups > Phosphotransferases with an alcohol group as acceptor
Systematic name: GTP:3'-dephospho-CoA 3'-phosphotransferase

Reaction:
* GTP + 3'-dephospho-CoA = GDP + CoA

Reactions in KEGG:
* GTP + Dephospho-CoA <=> GDP + CoA (R12608)

Substrates:
* GTP; 3'-dephospho-CoA

Products:
* GDP; CoA

Pathways:
* Pantothenate and CoA biosynthesis (map00770)
* Metabolic pathways (map01100)

Comment:
* The enzyme, characterized from the archaeon Thermococcus kodakarensis, participates in a coenzyme A biosynthesis pathway. cf. EC 2.7.1.24, dephospho-CoA kinase.

Orthologs:
* GTP-dependent dephospho-CoA kinase (dpck, K09735)

History:
* EC 2.7.1.237 created 2022

References:
* Shimosaka T et al. Identification of Dephospho-Coenzyme A (Dephospho-CoA) Kinase in Thermococcus kodakarensis and Elucidation of the Entire CoA Biosynthesis Pathway in Archaea. mBio 10:e01146-19 (2019) PMID:31337720
